Text mining of the figure suggests these Homo sapiens genes: TLR4, MYD88, TRAF6, TRAF3, TLR3, TBK1, RNASEL, RNASE1, IRAK1, CGAS, TLR9, TLR8, IRF3, IRF7, MAVS, INF2, IRAK4, IRAK2

Caption: Induction of type I IFNs in response to viral infections. After virus entry through cell membrane using receptors or membrane fusion strategies, the infected cell detects the presence of virus replication by PRRs. There are two IFN-inducing systems in response to viral PRRs: one system is ubiquitously expressed and localized in the cytoplasm (OAS, MDA-5, RIG-I, cGAS, and PKR), wherein viral nucleic acids produced upon infection are detected, the other one is restricted to endosomes of specialized sentinel cells and mediated by Toll-like receptor (TLR) family (TLR3,7,8,9) (). In the cytosol, viral double-stranded (ds) RNA is recognized by melanoma differentiation-associated protein 5 (MDA-5), 2’-5’-oligoadenylate synthetase (OAS), and protein kinase R (PKR) whereas retinoic acid-inducible gene I (RIG-I) is specialized in single-stranded (ss) RNA detection. Cyclic GMP-AMP synthase (cGAS) acts as a double-stranded DNA sensor (). In the endosomes, TLRs are transmembrane proteins that detect double-stranded RNA (dsRNA; TLR3), single-stranded RNA (ssRNA; TLR7 and TLR8), and double-stranded DNA (dsDNA; TLR9). Additionally, TLR4 is located on the cell surface, to detects viral glycoproteins (). Activation of RIG-I and MAD-5 leads to activation of mitochondrial antiviral-signaling protein (MAVS) in the mitochondrion and the consequent signaling through TNF receptor associated factors (TRAFs) such as TRAF3 and TRAF6 (). Detection of viral material by OAS leads to the synthesis of 2’-5’-oligoadenylates, which then act as intracellular second messengers to activate latent endoribonuclease (RNase L) reinforcing the innate response through indiscriminate cleavage of host and viral RNA and producing additional PAMPS (). In response to the activation of the cGAS nucleotidyltransferase activity, cyclic GMP-AMP (cGAMP) is produced, which in turn binds to and activates the stimulator of IFN genes (STING) in the endoplasmic reticulum, inducing the TANK-binding kinase 1 (TBK1) activation (). PKR activation leads to a dramatic reduction of host and viral translation and degradation of κB inhibitor (IκB), resulting in the activation of the NF-κB signaling pathway (). Upon TLR viral recognition, activation of adapters, myeloid differentiation primary response 88 (MYD88) and TIR-domain-containing adapter-inducing interferon-β (TRIF) occurs, leading to the activation of TRAF6 and TRAF3 (). Immediately upstream of the IRFs, IκB kinase‑ϵ (IKKϵ) and TANK-binding kinase 1 (TBK1) are responsible for the phosphorylation of IRF3 and IRF7 (). Once activated IRF3, IRF7, and NF-κB are translocated to the nucleus where they bind to specific binding sites, turning on the transcription of type I and III IFN genes and proinflammatory cytokines ().
Paper: Revisiting Pleiotropic Effects of Type I Interferons: Rationale for Its Prophylactic and Therapeutic Use Against SARS-CoV-2. Diana Garcia-del-Barco, et al. Front Immunol. 2021;12:655528. PMC8033157, F1
Pathway figure: Induction of type I IFNs in response to viral infections
